Fenoprofen Action Pathway
Source: PathBank, through Pathway Commons. Organism: Homo sapiens.
The pairs below are inferred automatically from reactions and complexes. Any citations are for those, not for the pair itself.

Binary relations derived from the pathway's reactions:
ALOX15 catalyses a step that precedes the step catalysed by GPX1 [PMID 1662607, 2217179, 2318885, 2377602, 2501828, 6816802 and 6 more].
ALOX5 catalyses a step that precedes the step catalysed by GPX1 [PMID 3006030, 3118366, 3164719, 6816802, 8428933, 10549853 and 3 more]; LTA4H [PMID 1897988, 2995393, 3006030, 3118366, 3164719, 6322165 and 13 more].
PLA2G4B catalyses a step that precedes the step catalysed by ALOX12, ALOX15, ALOX15B, ALOX5.
PTGDS catalyses a step that precedes the step catalysed by AKR1C3 [PMID 8093029].
PTGS1 catalyses a step that precedes the step catalysed by PTGES [PMID 1907252, 10922363, 11847219, 14511332]; PTGIS [PMID 1380156, 1907252, 2120373, 2491846, 4514999, 7947975 and 4 more]; PTGS2 [PMID 1380156, 4514999, 4521806, 4776443, 7947975, 9139685 and 9 more]; TBXAS1 [PMID 945611, 1380156, 1907252, 4514999, 7925341, 7947975 and 4 more].
PTGS2 catalyses a step that precedes the step catalysed by PTGES [PMID 1907252, 10922363, 11847219, 14511332, 16373578]; PTGIS [PMID 1380156, 1907252, 2120373, 2491846, 4514999, 7947975 and 5 more]; PTGS1 [PMID 1380156, 4514999, 4521806, 4776443, 7947975, 9139685]; TBXAS1 [PMID 945611, 1380156, 4514999, 7925341, 7947975, 9139685 and 4 more].
5-HPETE is consumed under control of ALOX5, GPX1.
Each of Lecithin, PC(14:0/20:4(5Z,8Z,11Z,14Z)), 1-myristoyl-sn-glycero-3-phosphocholine is consumed under control of PLA2G4B.
11,12-EET is consumed under control of EPHX2.
dioxygen is consumed under control of CYP2U1, CYP4A11, CYP4F8.
prostaglandin E2 is consumed under control of CBR1 [PMID 7005231, 18493841].
prostaglandin H2 is consumed under control of PRXL2B [PMID 18006499, 20950588]; PTGDS [PMID 20667974]; PTGES [PMID 10922363, 12835322, 18682561]; PTGIS [PMID 15115769, 17641676]; TBXAS1 [PMID 7925341, 11297515, 11465543, 18264100].
prostaglandin D2 is consumed under control of AKR1C3 [PMID 3862115, 15047184, 19010312, 19997560, 20036328].
15(S)-HPETE is consumed under control of CYP2C8; GPX1 [PMID 2501828].
leukotriene B4 is consumed under control of CYP4F2 [PMID 9539102, 9799565].
leukotriene A4 is consumed under control of LTA4H [PMID 2995393, 6490615]; LTC4S [PMID 7937884, 8052639].
arachidonic acid is consumed under control of ALOX12B [PMID 30258081]; ALOX12 [PMID 17027136]; ALOX15B, CYP2E1, CYP2J2, CYP2U1, CYP4F8, PLA2G4B; ALOX15 [PMID 8305483, 23872364]; ALOX5 [PMID 18295198, 18951527, 30258081]; CYP2B6, CYP2C8 [PMID 12675279]; CYP4A11, CYP4F3 [PMID 30259074]; PTGS1 [PMID 9266823, 10718109, 12538810, 12545150, 16141368, 20933508]; PTGS2 [PMID 8621535, 9266823, 10718109, 12538810, 18297109, 21857970 and 1 more].
glutathione is consumed under control of GPX1 [PMID 10833429, 10919671, 12398934, 12829378, 23152058, 25047527]; LTC4S.
leukotriene C4 is consumed under control of GGT1 [PMID 6122208, 21447318].
prostaglandin G2 is consumed under control of PTGS1, PTGS2 [PMID 1380156, 4514999, 7947975, 9139685].
Each of 11H-14,15-EETA, 15H-11,12-EETA is consumed under control of CYP2C8.
Each of 14,15-EET, 5,6-EET, 8,9-EET is consumed under control of EPHX2 [PMID 12468260, 15096040].
5-HPETE is used to produce 5(S)-HETE, glutathione disulfide, leukotriene A4.
Each of Lecithin, PC(14:0/20:4(5Z,8Z,11Z,14Z)) is used to produce 1-myristoyl-sn-glycero-3-phosphocholine, arachidonic acid.
11,12-EET is used to produce (5Z,8Z,14Z)-11,12-dihydroxyicosatrienoic acid.
dioxygen is used to produce 20-HETE, water.
prostaglandin E2 is used to produce prostaglandin F2alpha [PMID 7005231, 18493841]; prostaglandin A2 [PMID 2717650, 5903721].
prostaglandin I2 is used to produce 6-oxoprostaglandin F1alpha [PMID 15115769].
prostaglandin H2 is used to produce prostaglandin E2 [PMID 10922363, 12835322, 18682561]; prostaglandin I2 [PMID 15115769, 17641676]; prostaglandin F2alpha [PMID 10622721, 14979715, 16475787, 18006499, 20950588]; prostaglandin D2 [PMID 11672424, 12627223, 20667974]; thromboxane A2 [PMID 7925341, 11465543].
prostaglandin D2 is used to produce prostaglandin J2 [PMID 11907120]; 11-epi-prostaglandin F2alpha [PMID 3862115, 15047184].
12(S)-HPETE is used to produce 12(S)-HETE [PMID 6816802, 8428933, 11115402]; 12-oxo-ETE.
thromboxane A2 is used to produce thromboxane B2 [PMID 1059088, 11297515].
15(S)-HPETE is used to produce 15(S)-HETE [PMID 2501828]; 11H-14,15-EETA, 15H-11,12-EETA, 5,6-Ep-15S-HETE, glutathione disulfide.
20-hydroxy-leukotriene B4 is used to produce 20-hydroxy-20-oxoleukotriene B4.
leukotriene B4 is used to produce 20-hydroxy-leukotriene B4 [PMID 9539102, 9799565]; 12-dehydro-leukotriene B4 [PMID 8394361, 8576264, 9461497].
leukotriene A4 is used to produce leukotriene B4 [PMID 2995393, 6490615]; leukotriene C4 [PMID 7937884, 8052639].
arachidonic acid is used to produce 11,12-EET, 12(R)-HPETE, 12(S)-HPETE, 14,15-EET, 15(S)-HPETE, 16(R)-HETE, 19(S)-HETE, 20-HETE, 5,6-EET, 5-HPETE, 8(S)-HPETE, 8,9-EET, 8beta-prostane, Lecithin, PC(14:0/20:4(5Z,8Z,11Z,14Z)), prostaglandin G2, water.
glutathione is used to produce 15(S)-HETE, 5(S)-HETE, glutathione disulfide, leukotriene C4.
leukotriene C4 is used to produce L-glutamic acid; leukotriene D4 [PMID 6122208, 21447318].
prostaglandin J2 is used to produce 13,14-dihydro-Delta(12)-prostaglandin J2 [PMID 11907120].
prostaglandin C2 is used to produce prostaglandin B2 [PMID 234423, 11301410].
prostaglandin G2 is used to produce prostaglandin H2 [PMID 1380156, 4514999, 7947975, 9139685].
prostaglandin A2 is used to produce prostaglandin C2 [PMID 234423, 11301410].
13,14-dihydro-Delta(12)-prostaglandin J2 is used to produce 15-deoxy-Delta(12,14)-prostaglandin J2 [PMID 11907120].
6-oxoprostaglandin F1alpha is used to produce 6-oxoprostaglandin E1.
5(S)-HETE is used to produce 5-oxo-ETE [PMID 1326548].
thromboxane B2 is used to produce 11-dehydro-thromboxane B2 [PMID 3461463, 3823488, 8200461].
8beta-prostane is used to produce 2,3-dinor-8-epi-prostaglandin F1alpha, 2,3-dinor-8-epi-prostaglandin F2alpha.
11H-14,15-EETA is used to produce 11,14,15-trihydroxy-(5Z,8Z,12E)-icosatrienoic acid.
12(R)-HPETE is used to produce 12(R)-HETE [PMID 6816802, 8428933, 11115402].
14,15-EET is used to produce (5Z,8Z,11Z)-14,15-dihydroxyicosatrienoic acid [PMID 12468260, 15096040].
15H-11,12-EETA is used to produce 11,12,15-THETA.
5,6-EET is used to produce 5,6-DHET [PMID 12468260, 15096040].
8(S)-HPETE is used to produce 8(S)-HETE.
8,9-EET is used to produce (5Z,11Z,14Z)-8,9-dihydroxyicosatrienoic acid [PMID 12468260, 15096040].
5,6-Ep-15S-HETE is used to produce leukotriene A4.
1-myristoyl-sn-glycero-3-phosphocholine is used to produce Lecithin, PC(14:0/20:4(5Z,8Z,11Z,14Z)).
AKR1C3 controls production of 11-epi-prostaglandin F2alpha [PMID 3862115, 15047184].
ALOX12 controls production of 12(S)-HPETE [PMID 2217179, 2318885, 2377602, 8334154].
ALOX12B controls production of 12(R)-HPETE [PMID 9618483].
ALOX15 controls production of 15(S)-HPETE [PMID 1662607, 8334154, 11839751, 17662651, 18570379].
ALOX15B controls production of 8(S)-HPETE.
ALOX5 controls production of 5-HPETE; leukotriene A4 [PMID 3006030, 3118366, 3164719].
CBR1 controls production of prostaglandin F2alpha [PMID 7005231, 18493841].
CYP2B6 controls production of 11,12-EET [PMID 8651708]; 14,15-EET, 5,6-EET, 8,9-EET [PMID 8631948, 8651708, 8913342, 11451964].
CYP2C8 controls production of 11,12,15-THETA, 11,14,15-trihydroxy-(5Z,8Z,12E)-icosatrienoic acid, 11H-14,15-EETA, 15H-11,12-EETA, 16(R)-HETE.
Each of CYP2E1, CYP2J2 controls production of 19(S)-HETE.
CYP2U1 controls production of 19(S)-HETE, water; 20-HETE [PMID 9618440, 12432928, 14660610, 15258110, 15611369].
CYP4A11 controls production of water; 20-HETE [PMID 9618440, 12432928, 14660610, 15258110, 15611369, 30259074].
CYP4F2 controls production of 20-hydroxy-leukotriene B4 [PMID 9539102, 9799565].
CYP4F3 controls production of 20-HETE [PMID 30259074].
CYP4F8 controls production of 20-HETE, water.
EPHX2 controls production of (5Z,11Z,14Z)-8,9-dihydroxyicosatrienoic acid, (5Z,8Z,11Z)-14,15-dihydroxyicosatrienoic acid, (5Z,8Z,14Z)-11,12-dihydroxyicosatrienoic acid, 5,6-DHET [PMID 12468260, 15096040].
GGT1 controls production of L-glutamic acid; leukotriene D4 [PMID 6122208, 21447318].
GPX1 controls production of 15(S)-HETE [PMID 2501828]; glutathione disulfide; 5(S)-HETE [PMID 6816802, 8428933, 10549853, 11115402].
LTA4H controls production of leukotriene B4 [PMID 2827578, 2995393, 6490615, 17371808, 20840853].
LTC4S controls production of leukotriene C4 [PMID 7937884, 8052639, 10666225].
PLA2G4B controls production of 1-myristoyl-sn-glycero-3-phosphocholine, Lecithin, PC(14:0/20:4(5Z,8Z,11Z,14Z)), arachidonic acid.
PRXL2B controls production of prostaglandin F2alpha [PMID 18006499, 20950588].
PTGDS controls production of prostaglandin D2 [PMID 20667974].
PTGES controls production of prostaglandin E2 [PMID 10922363, 12835322, 17369862, 18682561, 19428335, 20042640].
PTGIS controls production of prostaglandin I2 [PMID 15115769, 17641676].
Each of PTGS1, PTGS2 controls production of prostaglandin H2 [PMID 1380156, 4514999, 7947975, 9139685]; prostaglandin G2 [PMID 4521806, 4776443].
TBXAS1 controls production of thromboxane A2 [PMID 7925341, 11465543].
Each of 5-HPETE, 15(S)-HPETE, leukotriene A4 reacts with glutathione.
dioxygen reacts with arachidonic acid.
arachidonic acid reacts with 1-myristoyl-sn-glycero-3-phosphocholine.

Genes (29): AKR1C3, ALOX12, ALOX12B, ALOX15, ALOX15B, ALOX5, CBR1, CYP2B6, CYP2C8, CYP2E1, CYP2J2, CYP2U1, CYP4A11, CYP4F2, CYP4F3, CYP4F8, EPHX2, GGT1, GPX1, LTA4H, LTC4S, PLA2G4B, PRXL2B, PTGDS, PTGES, PTGIS, PTGS1, PTGS2, TBXAS1
Small molecules (65): (5Z,11Z,14Z)-8,9-dihydroxyicosatrienoic acid; (5Z,8Z,11Z)-14,15-dihydroxyicosatrienoic acid; (5Z,8Z,14Z)-11,12-dihydroxyicosatrienoic acid; 1-myristoyl-sn-glycero-3-phosphocholine; 11,12,15-THETA; 11,12-EET; 11,14,15-trihydroxy-(5Z,8Z,12E)-icosatrienoic acid; 11-dehydro-thromboxane B2; 11-epi-prostaglandin F2alpha; 11H-14,15-EETA; 12(R)-HETE; 12(R)-HPETE; 12(S)-HETE; 12(S)-HPETE; 12-dehydro-leukotriene B4; 12-oxo-ETE; 13,14-dihydro-Delta(12)-prostaglandin J2; 14,15-EET; 15(S)-HETE; 15(S)-HPETE; 15-deoxy-Delta(12,14)-prostaglandin J2; 15H-11,12-EETA; 16(R)-HETE; 19(S)-HETE; 2,3-dinor-8-epi-prostaglandin F1alpha; 2,3-dinor-8-epi-prostaglandin F2alpha; 20-HETE; 20-hydroxy-20-oxoleukotriene B4; 20-hydroxy-leukotriene B4; 5(S)-HETE; 5,6-DHET; 5,6-EET; 5,6-Ep-15S-HETE; 5-HPETE; 5-oxo-ETE; 6-oxoprostaglandin E1; 6-oxoprostaglandin F1alpha; 8(S)-HETE; 8(S)-HPETE; 8,9-EET; 8beta-prostane; L-glutamic acid; Lecithin; PC(14:0/20:4(5Z,8Z,11Z,14Z)); arachidonic acid; dioxygen; glutathione; glutathione disulfide; leukotriene A4; leukotriene B4; leukotriene C4; leukotriene D4; prostaglandin A2; prostaglandin B2; prostaglandin C2; prostaglandin D2; prostaglandin E2; prostaglandin F2alpha; prostaglandin G2; prostaglandin H2; prostaglandin I2; prostaglandin J2; thromboxane A2; thromboxane B2; water